Lipoprotein biosynthesis (diacylglyceryl transfer) in Thermotoga maritima (strain ATCC 43589 / DSM 3109 / JCM 10099 / NBRC 100826 / MSB8)

Class: Protein modification

Member: Phosphatidylglycerol--prolipoprotein diacylglyceryl transferase, gene lgt (TM_0158), UniProt Q9WY05, EC 2.5.1.145
  L-cysteinyl-[prolipoprotein] + a 1,2-diacyl-sn-glycero-3-phospho-(1'-sn-glycerol) = an S-1,2-diacyl-sn-glyceryl-L-cysteinyl-[prolipoprotein] + sn-glycerol 1-phosphate + H(+) [RHEA:56712]
  Location: Cell inner membrane; Multi-pass membrane protein
  Function: Catalyzes the transfer of the diacylglyceryl group from phosphatidylglycerol to the sulfhydryl group of the N-terminal cysteine of a prolipoprotein, the first step in the formation of mature lipoproteins.
  Evidence for the pathway: by sequence model
